Pathway figure: Radiomic Signatures Associated with CD8+ Tumour-Infiltrating Lymphocytes: A Systematic Review and Quality Assessment Study
Paper: Radiomic Signatures Associated with CD8+ Tumour-Infiltrating Lymphocytes: A Systematic Review and Quality Assessment Study. Syafiq Ramlee, et al. Cancers (Basel). 2022 Aug;14(15):3656. PMC9367613, F4

Caption: Radiomics workflow typically seen in the included studies. Imaging, biological, and clinical data were sourced from institutions and/or public repositories, before being subjected to further processing. To develop radiomic signatures, Pipeline A describes the main approach taken in the reviewed studies. Here, radiomic features were directly analysed for their association with CD8+ TILs. Features associated with CD8+ TILs were retained for radiomic signature derivation, model construction, and further evaluation. Pipeline B describes an alternate pathway where radiomic signatures were first developed by assessing the association of features with clinical variables, e.g., objective response. Signatures were then evaluated for their association with CD8+ TILs to explain, at least partially, the biological basis of the radiomic signatures. Acronyms: TCIA/TCGA = The Cancer Imaging Archive/The Cancer Genome Atlas, IHC = immunohistochemistry, RNA-seq = RNA sequencing.
